ZNF844 (Homo sapiens): relations recorded in Comparative Toxicogenomics Database

ZNF844 is affected by S-(1,2-dichlorovinyl)-L-cysteine [PMID 35811015]; acrylamide [PMID 32763439]; aflatoxin M1 [PMID 30928695]; aristolochic acid A [PMID 33212167]; avobenzone [PMID 31016361]; benzo[a]pyrene [PMID 27901495]; bisphenol A [PMID 29275510]; butanal [PMID 26079696]; doxorubicin [PMID 29803840]; leflunomide [PMID 28988120]; lipopolysaccharide [PMID 35811015]; methylisothiazolinone [PMID 31629900]; nickel atom [PMID 24768652, 25583101]; nickel sulfate [PMID 22714537]; paracetamol [PMID 21420995]; sodium arsenite [PMID 22714537, 34032870]; urethane [PMID 28818685]; valproic acid [PMID 28001369, 37505509].